MNXR130510: glucuronosyltransferase

Reaction: UDP (MNXM1102128) + 7-Hydroxy-4-trifluoromethylcoumarin glucuronide (MNXM166676) = UDP-alpha-D-glucuronate (MNXM1104890) + 4-(Trifluoromethyl)umbelliferone (MNXM164283)
Not balanced or not checked.
Compounds:
- UDP (MNXM1102128; chebi:58223), C9H11N2O12P2, charge -3, SMILES O=C1C=CN([C@@H]2O[C@H](COP(=O)([O-])OP(=O)([O-])[O-])[C@@H](O)[C@H]2O)C(=O)N1
- 7-Hydroxy-4-trifluoromethylcoumarin glucuronide (MNXM166676; sabiorkM:26575)
- UDP-alpha-D-glucuronate (MNXM1104890; chebi:58052), C15H19N2O18P2, charge -3, SMILES O=C1C=CN([C@@H]2O[C@H](COP(=O)([O-])OP(=O)([O-])O[C@H]3O[C@H](C(=O)[O-])[C@@H](O)[C@H](O)[C@H]3O)[C@@H](O)[C@H]2O)C(=O)N1
- 4-(Trifluoromethyl)umbelliferone (MNXM164283; sabiorkM:24841), C10H5F3O3, charge 0, SMILES O=C1C=C(C(F)(F)F)C2=C(C=C(O)C=C2)O1
EC numbers: 2.4.1.17 (glucuronosyltransferase)

The same reaction in each source database:
- SABIO-RK 11453: UDPglucuronate + 4-(Trifluoromethyl)umbelliferone = UDP + 7-Hydroxy-4-trifluoromethylcoumarin glucuronide
